Organism: Homo sapiens

Components:
1. RBX1 (E3 ubiquitin-protein ligase RBX1, UniProt P62877)
2. CUL2 (Cullin-2, UniProt Q13617)
3. ELOC (Elongin-C, UniProt Q15369)
4. ELOB (Elongin-B, UniProt Q15370)
5. ZER1 (Protein zer-1 homolog, UniProt Q7Z7L7)

EC: 2.3.2.27
Evidence: biological system reconstruction evidence based on inference from background scientific knowledge used in manual assertion (ECO:0005547)
References: PMID 27222660, PMID 31273098, PMID 34214466, PMID 22649776

Complex: ZER1-Elongin C-Elongin B E3 ubiquitin ligase complex
Complex Portal accession: CPX-2222
Also called: CBC(ZER1) complex; CRL2(ZER1) complex

E3 ubiquitin ligase complex which targets degradation signals (degrons) within the N-termini of substrate proteins. Plays a role in apoptosis as N-terminal glycine degrons are strongly enriched at caspase cleavage sites. Important in the quality control of protein N-myristoylation in which N-terminal glycine degrons are conditionally exposed after a failure of N-myristoylation.

Properties: The cullin protein (CUL2) acts as an assembly factor that provides a scaffold for assembly of a RING box-domain protein (RBX1), the adaptor subunits (ELOB and ELOC) and a substrate receptor (ZER1) which in turn recognize specific substrate proteins for ubiquitination. ZER1 armadillo (ARM) repeats form a deep and narrow cavity which engages mainly the first four residues of Gly/N-degrons.

Gene Ontology: Cul2-RING ubiquitin ligase complex (GO:0031462); proteasome-mediated ubiquitin-dependent protein catabolic process (GO:0043161); ubiquitin protein ligase activity (GO:0061630)